PSD3
Organism: Homo sapiens
Identifier: Q9NYI0
Protein name: PH and SEC7 domain-containing protein 3

Regulation collected from pathway and interaction resources:
E2F4 (Transcription factor E2F4) regulates transcription of PSD3 [HTRIdb; PMID 17531812]
EPAS1 (Endothelial PAS domain-containing protein 1) regulates transcription of PSD3 [PAZAR; PMID 20061373]

Intercellular roles and location: intracellular, plasma membrane